2-trans,5-cis-tetradecadienoyl-CoA (cpd26002) in ModelSEED biochemistry

formula C35H54N7O17P3S, charge -4, mass 973.0; SMILES CCCCCCCC/C=C\C/C=C/C(=O)SCCNC(=O)CCNC(=O)[C@H](O)C(C)(C)COP(=O)([O-])OP(=O)([O-])OC[C@H]1O[C@@H](n2cnc3c(N)ncnc32)[C@H](O)[C@@H]1OP(=O)([O-])[O-]; InChIKey JVEFYXPCQBMMAA-ZMLWRGBOSA-J

Synonyms: (2E,5Z)-tetradecadienoyl-CoA; (2E,5Z)-tetradecadienoyl-coenzyme A(4-); (2E,5Z)-tetradecenoyl-CoA; 14:2-delta2,delta5-CoA; 2-trans,5-cis-tetradecenoyl-CoA; 2trans,5cis-tetradecadienoyl-CoA(4-); 2trans,5cis-tetradecadienoyl-coenzyme A(4-)

MetaCyc CPD0-1162; ChEBI 87701

Formed in:
- O2 + (5Z)-tetradec-5-enoyl-CoA => H2O2 + 2-trans,5-cis-tetradecadienoyl-CoA (rxn43375)
- ETF-Oxidized + (5Z)-tetradec-5-enoyl-CoA <=> 2-trans,5-cis-tetradecadienoyl-CoA + ETF-Reduced (rxn46461)
- H+ + (5Z)-tetradec-5-enoyl-CoA + oxidized [electron-transfer flavoprotein] <=> Reduced electron-transferring flavoprotein + 2-trans,5-cis-tetradecadienoyl-CoA (rxn52467)
Consumed in:
- 2-trans,5-cis-tetradecadienoyl-CoA <=> 3,5-tetradecadienoyl-CoA (rxn26330)
- H2O + 2-trans,5-cis-tetradecadienoyl-CoA <=> 3-hydroxy-5-cis-tetradecenoyl-CoA (rxn26331)
- H2O + O2 + CoA + 2-trans,5-cis-tetradecadienoyl-CoA => Acetyl-CoA + H2O2 + (3Z)-Dodecenoyl-CoA (rxn41018)